Gaps in conventional treatment of heart failure include deranged Beta-AR signaling, distorted Ca2+ cycling with depletion of SR Ca2+ levels, diastolic dysfunction, and cell death
Gene therapy targets in Heart Failure: the Path to translation. PWJ Raake, et al. Clin Pharmacol Ther. ;90(4):542-553. PMC4149909, F2

Gaps in conventional treatment of heart failure include deranged β-AR signaling, distorted Ca2+ cycling with depletion of SR Ca2+ levels, diastolic dysfunction, and cell death. For each of these gaps, the molecular signaling pathways involved and potential gene therapy targets (depicted in color) are shown. (a) β-AR signaling: overexpression of the β2-AR, overexpression of AC VI, and inhibition of GRK2 by its C-terminal domain βARKct are all aimed at resensitizing the β-AR–G-protein–Ac interactome. (b) Ca2+ cycling: overexpression of SERCA2a, S100A1, or a dominant negative form of PLN or an shPLN are aimed at normalization of intracellular Ca2+ handling. S100A1 also stabilizes the RyR, thereby reducing arrhythmogenic vulnerability. I-1 overexpression inhibits PP1, thereby also activating SERCA2a. (c) Diastolic dysfunction: overexpression of SERCA2a and S100A reduce diastolic cytosolic Ca2+ levels and increase SR Ca2+ reuptake, thereby improving diastolic relaxation parameters. Overexpression of parvalbumin, an intracellular Ca2+ sink, leads to an energy-independent selective amelioration of diastolic dysfunction. (d) cell survival: β2-AR exerts antiapoptotic effects through the Gi-protein-mediated activation of the phosphatidylinositol-3′-kinase (PI3K)/Akt cell-survival pathway. Overexpression of a constitutively active form of Akt or PI3K and the abolishment of GRK2-mediated inhibition of Akt activate the survival pathway in heart failure. AC VI, adenylyl cyclase VI; β-AR, β-adrenergic receptor; βARKct, C-terminal domain of GRK2; GRK2, G-protein-coupled receptor kinase 2; I-1, inhibitor-1; PI3K, phosphatidylinositol-3′-kinase; PLN, phospholamban; PP1, protein phosphatase type 1; RyR, ryanodine receptor; SERCA2a, sarcoplasmic reticulum Ca2+ ATPase; shPLN, short hairpin PLN; SR, sarcoplasmic reticulum.

Possible Homo sapiens genes, matched automatically to the figure's text: AR, CAD, GRK2, PLN, RYR2, BAD
Possible Mus musculus genes, matched automatically to the figure's text: Ar, ac, Cad, Grk2, Pln, Ryr2, Bad
